A biochemical reaction

[Equation]
Protein glutamine + H2O <=> Protein glutamate + Ammonia

[Compounds]
  H2O (C00001, H2O)
  Ammonia (C00014, NH3)
  Protein glutamate (C00614, C6H8N2O4R2)
  Protein glutamine (C02583, C6H9N3O3R2)

[Substrate-product pairs]
  Protein glutamate / Protein glutamine (RC00010)

This reaction is protein glutamine amidohydrolase.
KEGG reaction R02622

[Enzymes]
  protein-glutamine glutaminase (EC 3.5.1.44)

[Cross-references]
  RHEA: 16444
